PIRT (Homo sapiens): relations recorded in Comparative Toxicogenomics Database

PIRT is affected by 4,4'-sulfonyldiphenol [PMID 31601247]; benzo[a]pyrene [PMID 27901495]; bisphenol A [PMID 31601247]; fulvestrant [PMID 31601247]; valproic acid [PMID 29154799].